o-Aminophenol (cpd01360) in ModelSEED biochemistry

formula C6H7NO, charge 0, mass 109.0; SMILES Nc1ccccc1O; InChIKey CDAWCLOXVUBKRW-UHFFFAOYSA-N

Synonyms: 2-AMINOPHENOL; 2-Aminobenzenol; 2-Aminophenol; 2-Hydroxyaniline; 2-amino-1-hydroxybenzene; 2-aminophenol; ortho-aminophenol; o-hydroxyaniline

KEGG C01987; MetaCyc 2-AMINOPHENOL; ChEBI 18112

Formed in:
- H+ + 3-Hydroxyanthranilate => CO2 + o-Aminophenol (rxn01931, EC 4.1.1.-)
Consumed in:
- 3 O2 + 4 o-Aminophenol => 6 H2O + 2 Isophenoxazine (rxn00054, EC 1.10.3.4)
- o-Aminophenol <=> N-Hydroxyarylamine (rxn03684, EC 5.4.4.1)
- O2 + o-Aminophenol => 2-Aminomuconate semialdehyde (rxn03705, EC 1.13.11.-, 1.13.11.74)
- O2 + 2 o-Aminophenol => 2 H2O + 2 1,2-Benzoquinone monoimine (rxn14084, EC 1.10.3.4)
- O2 + 2 o-Aminophenol + Acceptor <=> 2 H2O + Isophenoxazine + Donor-H2 (rxn20469, EC 1.10.3.4)
- CO2 + o-Aminophenol => ADP + 3-Hydroxyanthranilate (rxn31664, EC 4.1.1.-)
- 2 O2 + 4 o-Aminophenol => 4 H2O + 4 1,2-Benzoquinone monoimine (rxn43275)
- O2 + 2 o-Aminophenol + Sulfur-Acceptors <=> 2 H2O + 2 H+ + Isophenoxazine + Donor-H2 (rxn48923)